Possible Homo sapiens genes, matched automatically to the figure's text: NODAL, CFC1B, PCSK6, ACVR2B

Caption: Establishment of left/right (LR) asymmetry during development. (A) Cross-section of the developing embryo during gastrulation viewed from the posterior. The node is a pit that forms transiently at the midline during gastrulation and contains two types of primary cilia (blue lines). Posteriorly angled clockwise rotating cilia create a leftward flow which is detected by mechanosensory cilia , and transduced to an increase of intracellular calcium ions in the left side triggering asymmetrical expression of genes such as NODAL . (B) Zoomed in representation of NODAL signaling at the surface of a cell on the left side of both the node and lateral plate mesoderm. Cryptic family protein 1B (CFC1B) is tethered to the membrane by a glycosylphosphatidylinositol (GPI; a glycolipid) anchor , and it recruits NODAL proprotein (pre-NODAL), proprotein convertase subtilisin/kexin type 6 (PCSK6), and activin type I receptors (ACVR1B/ACVR1C) . PCSK6 then cleaves pre-NODAL into an active form, and a type II activin receptor (ACVR2B) forms a complex with the NODAL ligand, type I receptors, and CFC1B . Type I, type II receptors, and NODAL exist as homodimers and the binding of the NODAL ligand causes the receptors to combine into a heterotetrameric complex (for simplicity proteins are shown as monomers) . Phosphorylation of type I receptors by ACVR2B then transmits the NODAL signal via a signal transduction pathway that activates expression of NODAL target genes, specifying that the cell is on the left side of the embryo . Variants in both PCSK6 and ACVR2B have been associated with relative hand skill in individuals with dyslexia .
Paper: The genetic relationship between handedness and neurodevelopmental disorders. William M. Brandler, et al. Trends Mol Med. 2014 Feb;20(2):83-90. PMC3969300, F1
Pathway figure: Establishment of left/right (LR) asymmetry during development
